Caption: Metabolic pathways for EPS (exopolysaccharides) are primarily categorized into three intracellular routes: (I) The Wzx/Wzy-dependent pathway, where glycosyltransferases (GTs) assemble the repeating unit of the polysaccharide. (II) The ABC transporter pathway, which constructs the polysaccharide chain and then transports it across the cell wall and membranes. (III) The synthase-dependent pathway, where the synthase complex polymerizes and transports the entire polysaccharide across the cell membrane
Paper: Biochemical properties of lactic acid bacteria for efficient silage production: an update. Muhammad Faheem Akhtar, et al. Front Microbiol. 2025;16(NA). PMC12417486, F5
Pathway figure: Metabolic pathways for EPS (exopolysaccharides) are primarily categorized into three intracellular routes: (I) The Wzx/Wzy-dependent pathway, where glycosyltransferases (GTs) assemble the repeating unit of the polysaccharide
